Transcription factor: NKX6-2 (NK6 homeobox 2)
Organism: Homo sapiens
Source: CollecTRI
Content: signed transcription factor to target gene interactions collected from curated and text-mined resources

Activated targets (1):
- IGF1 (insulin like growth factor 1): GEREDB; PMID 14754886

Targets with no sign in the literature, counted as activated by default (4):
- MBP (myelin basic protein): ExTRI; PMID 10996464
- NKX6-2 (NK6 homeobox 2): ExTRI; PMID 15601927
- PLP1 (proteolipid protein 1): ExTRI; PMID 10996464
- WNT1 (Wnt family member 1): ExTRI; PMID 23423436
